Pathway: 7-cyano-7-deazaguanine biosynthesis
Organism: Burkholderia mallei (strain ATCC 23344)

Class: Purine metabolism

Member: 7-cyano-7-deazaguanine synthase, gene queC (BMA0152), UniProt Q62MS6, EC 6.3.4.20
  7-carboxy-7-carbaguanine + NH4(+) + 2 ATP => 7-cyano-7-carbaguanine + 2 AMP + 2 diphosphate + 2 H(+) [RHEA:27982]
  7-carboxy-7-carbaguanine + ATP + H(+) => 7-carboxyadenylyl-7-carbaguanine + diphosphate [RHEA:85175]
  7-carboxyadenylyl-7-carbaguanine + NH4(+) => 7-amido-7-carbaguanine + AMP + 2 H(+) [RHEA:85179]
  7-amido-7-carbaguanine + ATP => 7-iminomethyladenylyl-7-carbaguanine + diphosphate [RHEA:85183]
  7-iminomethyladenylyl-7-carbaguanine => 7-cyano-7-carbaguanine + AMP + H(+) [RHEA:85187]
  Cofactors: Zn(2+)
  Evidence for the pathway: by sequence model
